DUSP7
Type: protein
Organism: Homo sapiens
Identifier: Q16829
Protein name: Dual specificity protein phosphatase 7

Targets:
- DUSP7 down-regulates GHR by dephosphorylation. PMID 12907755
- DUSP7 down-regulates the activity of GHR by dephosphorylation. PMID 12907755
- DUSP7 down-regulates MAPK1 by dephosphorylation. PMID 9788880
- DUSP7 down-regulates MAPK14 by dephosphorylation. PMID 20626350